microRNA: mmu-miR-20b-5p (part 1 of 2)
Species: Mus musculus
Database: DIANA-TarBase

Targets supported by HITS-CLIP (6196):
0610030E20Rik, 1110002E22Rik, 1110059G10Rik, 1600012H06Rik, 1600014C10Rik, 1700010I14Rik, 1700066M21Rik, 1810030O07Rik, 2310022A10Rik, 2310033P09Rik, 2410004B18Rik, 2510009E07Rik, 2510039O18Rik, 2610008E11Rik, 2700049A03Rik, 4833420G17Rik, 4833439L19Rik, 4921524J17Rik, 4930453N24Rik, 4930503L19Rik, 5031439G07Rik, 6030458C11Rik, 9530068E07Rik, A130010J15Rik, A430005L14Rik,
A930004D18Rik, Aaas, Aacs, Aagab, Aak1, Aamp, Aars1, Aasdh, Aass, Aatf, Abat, Abca1, Abca2, Abca3, Abca6, Abcb10, Abcb4, Abcc1, Abcc2, Abcc3, Abcc4, Abcc5, Abcc6, Abcd1, Abce1,
Abcf1, Abcf2, Abcg1, Abcg2, Abcg3, Abhd10, Abhd13, Abhd14b, Abhd16a, Abhd17c, Abhd18, Abhd2, Abhd3, Abhd4, Abi1, Abl1, Abl2, Ablim1, Ablim3, Abracl, Abraxas2, Abtb2, Acaa1a, Acaca, Acacb,
Acad8, Acads, Acadsb, Acadvl, Acap2, Acat2, Acbd3, Acbd5, Acbd7, Acer2, Acer3, Acin1, Ackr5, Acly, Acmsd, Aco2, Acot7, Acot8, Acot9, Acox1, Acox2, Acox3, Acsf2, Acsl1, Acsl3,
Acsl4, Acsl5, Acsl6, Acsm1, Acsm3, Actb, Actn1, Actn2, Actn3, Actn4, Actr10, Actr1a, Actr1b, Actr2, Actr3, Actr6, Acvr1, Acvr1b, Acvr2a, Acvr2b, Adam10, Adam17, Adam19, Adam1a, Adam9,
Adamts1, Adamts2, Adamts5, Adamts6, Adamts7, Adamtsl3, Adap1, Adar, Adarb1, Adck1, Adck5, Adcy7, Add1, Add3, Adgra3, Adgre5, Adgrf5, Adgrg1, Adgrg6, Adgrl1, Adh1, Adipor1, Adipor2, Adk, Adm,
Adnp, Adnp2, Ado, Adora2a, Adora2b, Adprh, Adprm, Adsl, Aebp2, Afap1, Afap1l2, Afdn, Aff1, Aff3, Aff4, Afg2a, Afg3l2, Aftph, Agap1, Agap2, Agbl5, Agfg1, Agfg2, Aggf1, Agl,
Ago1, Ago2, Ago3, Agpat3, Agpat4, Agpat5, Agps, Agt, Ahctf1, Ahcyl1, Ahcyl2, Ahdc1, Ahi1, Ahnak, Ahnak2, Ahr, Ahsa2, AI182371, AI464131, AI837181, AI987944, Aida, Aifm1, Aig1, Aim2,
Aip, Ajuba, Ak2, Ak3, Ak4, Akap1, Akap10, Akap11, Akap13, Akap17b, Akap6, Akap9, Akirin1, Akirin2, Akna, Akr1c12, Akr1c14, Akr1c18, Akr1c19, Akr1c20, Akr1c6, Akr1d1, Akt2, Akt3, Aktip,
Alad, Alb, Alcam, Aldh1a7, Aldh1b1, Aldh1l1, Aldh2, Aldh3a2, Aldh4a1, Aldh5a1, Aldh6a1, Aldh7a1, Aldh8a1, Aldoa, Alg10, Alg11, Alg13, Alg14, Alg2, Alg8, Alg9, Alkbh5, Alkbh8, Alox5, Alpk3,
Als2, Alyref, Amacr, Amd1, Amfr, Amigo2, Ammecr1, Amot, Amotl1, Amotl2, Ampd3, Amy1, Amz2, Anapc1, Anapc10, Anapc11, Anapc2, Anapc4, Anapc7, Angel2, Angpt1, Angptl2, Angptl3, Angptl4, Ank,
Ank1, Ank2, Ankfy1, Ankhd1, Ankib1, Ankle2, Ankmy2, Ankra2, Ankrd10, Ankrd11, Ankrd12, Ankrd13a, Ankrd13c, Ankrd17, Ankrd23, Ankrd27, Ankrd28, Ankrd33b, Ankrd40, Ankrd44, Ankrd46, Ankrd49, Ankrd50, Ankrd52, Ankrd9,
Anks1, Anks4b, Anln, Ano10, Ano6, Anp32a, Anp32b, Anp32e, Antxr2, Anxa1, Anxa11, Anxa3, Anxa4, Anxa6, Anxa7, Anxa8, Aopep, Aox1, Aox3, Ap1ar, Ap1b1, Ap1g1, Ap1s2, Ap2a1, Ap2a2,
Ap2b1, Ap3b1, Ap3d1, Ap3m1, Ap3s2, Ap4b1, Ap4e1, Ap4m1, Ap4s1, Ap5m1, Ap5s1, Apaf1, Apbb1ip, Apbb3, Apc, Apeh, Apex1, Api5, Aplp2, Apoa1, Apoa4, Apoa5, Apob, Apobec3, Apoc1,
Apoc2l, Apoe, Apoh, Apom, Apool, App, Appbp2, Appl1, Appl2, Aprt, Aptx, Aqp1, Aqp9, Aqr, Ar, Araf, Arap1, Arap2, Arb2a, Arcn1, Arel1, Arf1, Arf3, Arf4, Arf6,
Arfgap3, Arfgef1, Arfip2, Arhgap1, Arhgap10, Arhgap11a, Arhgap12, Arhgap17, Arhgap18, Arhgap19, Arhgap20, Arhgap21, Arhgap24, Arhgap25, Arhgap26, Arhgap29, Arhgap35, Arhgap42, Arhgap45, Arhgap5, Arhgap9, Arhgdia, Arhgdib, Arhgef10, Arhgef11,
Arhgef12, Arhgef18, Arhgef2, Arhgef3, Arhgef37, Arhgef7, Arid1a, Arid1b, Arid2, Arid4a, Arid4b, Arid5b, Arih1, Ark2n, Arl13b, Arl14ep, Arl15, Arl2bp, Arl4a, Arl4c, Arl5b, Arl6ip1, Arl6ip5, Arl6ip6, Arl8a,
Arl8b, Armc1, Armc8, Armcx1, Armcx2, Armh3, Arnt, Arpc4, Arpp19, Arpp21, Arrb1, Arrdc3, Arv1, Arvcf, Asah1, Asah2, Asap1, Asap2, Asb3, Asb8, Ascc3, Asf1a, Asf1b, Asgr2, Ash1l,
Ash2l, Asns, Asph, Aspm, Aspscr1, Aste1, Asxl1, Asxl2, Atad1, Atad2, Atad2b, Atad5, Ate1, Atf1, Atf2, Atf4, Atf6, Atf7, Atf7ip, Atg13, Atg14, Atg16l1, Atg2a, Atg2b, Atg3,
Atg4c, Atg4d, Atg5, Atg9a, Atic, Atl2, Atl3, Atm, Atmin, Atosa, Atosb, Atp10a, Atp11a, Atp11b, Atp11c, Atp13a3, Atp1a1, Atp1a2, Atp1b1, Atp1b3, Atp2a2, Atp2b1, Atp2b4, Atp2c1, Atp5f1a,
Atp5f1c, Atp5f1d, Atp5pb, Atp6ap1, Atp6ap2, Atp6v0a1, Atp6v0a2, Atp6v0d1, Atp6v1a, Atp6v1b2, Atp7a, Atp8a1, Atp8b2, Atp8b4, Atp9b, Atr, Atrip, Atrn, Atrnl1, Atrx, Atxn1, Atxn10, Atxn1l, Atxn2, Atxn2l,
Atxn3, Atxn7, Atxn7l1, Atxn7l3, Atxn7l3b, Auh, Aunip, Aurkb, Avl9, AW209491, AW549877, Axin1, Azi2, Azin1, B230219D22Rik, B3galnt2, B3gnt2, B4galnt1, B4galt1, B4galt3, B4galt5, B4galt6, B9d2, Babam1, Babam2,
Bacc1, Bach1, Bach2, Bag1, Bag4, Bag6, Bahcc1, Bahd1, Baiap2l1, Bambi, Batf3, Bax, Baz1a, Baz1b, Baz2a, Baz2b, Bbc3, Bbs12, Bbx, BC004004, BC005537, BC005561, BC029722, BC035044, BC037034,
BC052040, BC055324, Bcap31, Bcar1, Bcar3, Bcat1, Bckdha, Bckdk, Bcl10, Bcl11a, Bcl11b, Bcl2, Bcl2l1, Bcl2l11, Bcl2l13, Bcl2l2, Bcl3, Bcl6, Bcl7a, Bcl7b, Bcl9, Bcl9l, Bclaf1, Bclaf3, Bcor,
Bcs1l, Bdp1, Becn1, Bend5, Bet1, Bet1l, Bfar, Bgn, Bhlhb9, Bhlhe40, Bhlhe41, Bhmt2, Bicc1, Bicd2, Bicral, Bin1, Birc3, Birc6, Bkgd, Blcap, Blm, Blmh, Bloc1s5, Bloc1s6, Bltp1,
Bltp2, Bltp3b, Bmp1, Bmp2k, Bmp4, Bmp8b, Bmpr1a, Bmpr2, Bms1, Bnc2, Bnip2, Bnip3l, Bod1, Bod1l, Bphl, Bpnt2, Bptf, Braf, Brap, Brd1, Brd10, Brd2, Brd3, Brd4, Brd7,
Brd8, Brd9, Brf1, Brinp3, Brms1l, Brpf3, Brwd1, Brwd3, Bscl2, Bsg, Bst2, Btaf1, Btbd10, Btbd7, Btbd8, Btd, Btg1, Btg2, Btg3, Btla, Bub1, Bub1b, Bzw1, C1d, C1galt1,
C1qa, C1qbp, C1qtnf3, C2cd2, C2cd5, C3, C4b, C6, C87436, C8a, C8g, C9orf72, Ca12, Ca13, Ca3, Ca5a, Ca5b, Cab39, Cab39l, Cabin1, Cacfd1, Cacna1d, Cacna1s, Cacna2d1, Cacng1,
Cacul1, Cad, Calcoco1, Calcrl, Cald1, Calm1, Calm2, Calm3, Calu, Camk1d, Camk2g, Camk2n1, Camk4, Caml, Camsap2, Camta2, Cand1, Canx, Cap2, Capg, Capn15, Capn2, Capn7, Capns1, Caprin1,
Capza2, Carmil2, Carns1, Cars1, Casc3, Casd1, Cask, Caskin2, Casp2, Casp3, Casp8, Casp8ap2, Casq1, Cast, Castor2, Casz1, Cat, Cav1, Cav2, Cavin1, Cbfa2t2, Cbfa2t3, Cbfb, Cbl, Cblb,
Cbll1, Cbr4, Cbx2, Cbx4, Cbx5, Cbx6, Cbx8, Cc2d1b, Ccar1, Ccar2, Ccdc117, Ccdc126, Ccdc127, Ccdc141, Ccdc167, Ccdc174, Ccdc186, Ccdc25, Ccdc34, Ccdc47, Ccdc50, Ccdc6, Ccdc71l, Ccdc80, Ccdc88a,
Ccdc88c, Ccdc93, Ccdc97, Ccdc9b, Ccl3, Ccl4, Ccl7, Ccm2, Ccn2, Ccn4, Ccna2, Ccnb2, Ccnc, Ccnd1, Ccnd2, Ccnd3, Ccne1, Ccne2, Ccng1, Ccng2, Ccnh, Ccni, Ccnj, Ccnk, Ccnl1,
Ccnt1, Ccnt2, Ccny, Ccp110, Ccpg1, Ccr4, Ccr5, Ccr7, Ccsap, Ccser2, Cct2, Cct3, Cct4, Cct5, Cct7, Cd151, Cd163, Cd164, Cd2, Cd200, Cd247, Cd274, Cd28, Cd2ap, Cd2bp2,
Cd37, Cd38, Cd3g, Cd4, Cd44, Cd47, Cd53, Cd55, Cd6, Cd74, Cd80, Cd81, Cd82, Cd83, Cdadc1, Cdc123, Cdc14a, Cdc14b, Cdc16, Cdc20, Cdc23, Cdc25a, Cdc25b, Cdc27, Cdc34,
Cdc37, Cdc37l1, Cdc40, Cdc42, Cdc42bpa, Cdc42se1, Cdc50a, Cdc7, Cdc73, Cdca2, Cdca4, Cdca7, Cdca7l, Cdca8, Cdh11, Cdh2, Cdh5, Cdh8, Cdip1, Cdk1, Cdk11b, Cdk12, Cdk13, Cdk14, Cdk16,
Cdk17, Cdk19, Cdk2, Cdk2ap2, Cdk4, Cdk5r1, Cdk6, Cdk8, Cdkal1, Cdkl4, Cdkn1a, Cdkn1b, Cdkn2aip, Cdon, Cdr2, Cds2, Cdsn, Cdv3, Cebpd, Cebpz, Celf1, Celf2, Celsr1, Cemip2, Cenpb,
Cenpc1, Cenpe, Cenpf, Cenpi, Cenpl, Cenpw, Cenpx, Cep104, Cep120, Cep128, Cep162, Cep170, Cep170b, Cep192, Cep290, Cep350, Cep41, Cep43, Cep44, Cep55, Cep57, Cep76, Cep83, Cep85, Cep85l,
Cep97, Cept1, Cercam, Cers2, Cers4, Cers5, Cers6, Cert1, Ces1c, Ces1d, Ces1e, Ces1f, Ces2a, Cetn2, Cfap36, Cfap97, Cfi, Cfl1, Cfl2, Cflar, Cggbp1, Cgrrf1, Chac1, Champ1, Chchd1,
Chchd3, Chchd4, Chd1, Chd2, Chd3, Chd4, Chd6, Chd7, Chd8, Chd9, Chek1, Chek2, Chfr, Chic1, Chic2, Chka, Chlsn, Chm, Chml, Chmp1a, Chmp1b, Chmp1b2, Chmp2a, Chmp2b, Chordc1,
Chp1, Chpf, Chrac1, Chrm4, Chrna1, Chrnb1, Chst1, Chst11, Chst13, Chst14, Chst15, Chst2, Chst3, Chsy1, Chtf8, Chuk, Ciao1, Ciao2a, Cib1, Cibar1, Cic, Cinp, Cip2a, Cipc, Cirbp,
Cisd1, Cisd2, Cish, Cited2, Ckap2l, Ckap5, Cks1b, Clasp1, Clasp2, Clcc1, Clcf1, Clcn3, Clcn5, Cldn1, Cldn12, Cldn4, Cldnd1, Clic1, Clic4, Clint1, Clip1, Clip4, Clk1, Clk2, Clk3,
Clmn, Cln3, Cln6, Clock, Clp1, Clpb, Clptm1, Clpx, Clspn, Cltc, Cluh, Cmah, Cmas, Cmpk1, Cmtm3, Cmtm4, Cmtm6, Cmtr1, Cnbp, Cndp2, Cnep1r1, Cnih1, Cnih4, Cnn3, Cnnm3,
Cnnm4, Cnot1, Cnot12, Cnot2, Cnot4, Cnot6, Cnot6l, Cnot7, Cnot8, Cnp, Cnppd1, Cnst, Cntnap1, Cntrl, Coa4, Coa5, Coasy, Cobll1, Cog1, Cog3, Cog5, Cog6, Cog7, Cog8, Col12a1,
Col17a1, Col18a1, Col1a1, Col1a2, Col3a1, Col4a1, Col5a1, Col5a3, Col6a2, Col6a3, Colec10, Colgalt1, Commd10, Copa, Copb1, Copb2, Cope, Copg1, Copg2, Cops2, Cops3, Cops4, Cops5, Cops7a, Cops7b,
Cops8, Copz1, Coq10b, Coq2, Coq3, Coq5, Coq7, Coq8a, Coq9, Coro1a, Coro1b, Coro1c, Coro2b, Cotl1, Cox15, Cox17, Cox19, Cox5a, Cox7a2, Cox8a, Cp, Cpap, Cpd, Cpe, Cpeb1,
Cpeb2, Cpeb3, Cpeb4, Cped1, Cplane1, Cplx2, Cpm, Cpn1, Cpn2, Cpne1, Cpne2, Cpne3, Cpne6, Cpne8, Cpox, Cps1, Cpsf1, Cpsf2, Cpsf3, Cpsf4, Cpsf4l, Cpsf6, Cpsf7, Cpt1a, Cpt2,
Crabp2, Cracr2a, Cramp1, Crat, Crbn, Creb1, Creb3, Creb3l2, Creb3l3, Crebbp, Crebrf, Creg1, Crem, Crim1, Crip2, Cript, Crk, Crkl, Crlf3, Crnkl1, Crot, Crp, Crtap, Crtc2, Cry2,
Cryab, Crybg1, Crybg2, Crybg3, Cryl1, Cs, Csde1, Cse1l, Csf1, Csf1r, Csf2rb, Csgalnact1, Csk, Csnk1a1, Csnk1d, Csnk1g1, Csnk1g2, Csnk1g3, Csnk2a1, Csnk2a2, Csnk2b, Csrnp1, Csrp2, Csrp3, Cst3,
Cst7, Cstf2, Cstf2t, Cstf3, Ctc1, Ctcf, Ctdspl2, Ctif, Ctla4, Ctnna1, Ctnnal1, Ctnnb1, Ctnnbl1, Ctnnd1, Ctr9, Ctrb1, Ctsa, Ctsc, Ctsd, Ctsh, Ctss, Ctxnd1, Cul1, Cul2, Cul3,
Cul4a, Cul5, Cux1, Cwc15, Cwc22, Cxadr, Cxcl12, Cxcr4, Cxxc1, Cxxc5, Cyb561a3, Cyb561d1, Cyb5b, Cyb5r3, Cybc1, Cyfip1, Cyfip2, Cyld, Cyp1a2, Cyp20a1, Cyp27a1, Cyp2c23, Cyp2c50, Cyp2c54, Cyp2c68,
Cyp2d10, Cyp2d22, Cyp2d26, Cyp2d9, Cyp2e1, Cyp2f2, Cyp2j5, Cyp39a1, Cyp3a11, Cyp4a14, Cyp4b1, Cyp4f14, Cyp51, Cyp8b1, Cyria, Cyrib, Cyth1, Cyth2, Cyth3, Cytip, Cyyr1, D030056L22Rik, D16Ertd472e, D5Ertd579e, Daam1,
Dab2, Dab2ip, Dad1, Dag1, Dagla, Daglb, Dalrd3, Dap, Dap3, Dapk1, Dapk2, Dapk3, Dapp1, Dars1, Dazap1, Dazap2, Dbf4, Dbi, Dbn1, Dbp, Dbr1, Dbt, Dcaf1, Dcaf10, Dcaf11,
Dcaf12, Dcaf13, Dcaf6, Dcaf7, Dcaf8, Dcbld1, Dcbld2, Dck, Dclk1, Dclk2, Dcp1a, Dcp1b, Dcp2, Dctd, Dctn1, Dctn2, Dctn3, Dctn4, Dctn5, Dcun1d2, Dcun1d3, Dcun1d4, Dda1, Ddah1, Ddb1,
Ddc, Ddhd1, Ddhd2, Ddi2, Ddit4, Ddr1, Ddr2, Ddx1, Ddx10, Ddx17, Ddx19a, Ddx19b, Ddx23, Ddx24, Ddx31, Ddx39a, Ddx39b, Ddx3x, Ddx3y, Ddx42, Ddx46, Ddx5, Ddx52, Ddx56, Ddx6,
Decr1, Decr2, Dedd, Dedd2, Def6, Degs1, Dele1, Dennd10, Dennd11, Dennd1b, Dennd1c, Dennd2b, Dennd2c, Dennd2d, Dennd4a, Dennd4b, Dennd4c, Dennd5a, Dennd5b, Dennd6a, Depdc5, Deptor, Derl1, Derl2, Derpc,
Des, Desi1, Desi2, Det1, Dffa, Dgat1, Dgat2, Dgcr2, Dgka, Dgkd, Dgkh, Dgkz, Dglucy, Dguok, Dhcr24, Dhx15, Dhx16, Dhx29, Dhx30, Dhx33, Dhx36, Dhx40, Dhx57, Dhx58, Dhx9,
Diablo, Diaph1, Diaph2, Diaph3, Dicer1, Dido1, Dio1, Dio2, Dip2a, Dip2b, Dip2c, Dipk1a, Dipk2a, Dis3l, Dis3l2, Dixdc1, Dkc1, Dlat, Dld, Dlg3, Dlg5, Dlgap4, Dlx3, Dmd, Dmpk,
Dmrta2, Dmtf1, Dmwd, Dmxl1, Dmxl2, Dna2, Dnaaf9, Dnaja2, Dnaja3, Dnaja4, Dnajb11, Dnajb14, Dnajb4, Dnajb5, Dnajb9, Dnajc1, Dnajc10, Dnajc11, Dnajc13, Dnajc16, Dnajc18, Dnajc21, Dnajc24, Dnajc3, Dnajc5,
Dnajc7, Dnajc8, Dnajc9, Dnal1, Dnase1l3, Dnm1l, Dnm2, Dnmbp, Dnmt1, Dnmt3a, Dnttip2, Dock10, Dock11, Dock2, Dock5, Dock6, Dock7, Dock8, Dock9, Dolpp1, Dot1l, Dpagt1, Dpf2, Dph2, Dph5,
Dph6, Dpm1, Dpp3, Dpp4, Dpp8, Dpp9, Dpy19l1, Dpy19l4, Dpyd, Dpysl2, Dpysl3, Dr1, Dram2, Drap1, Drg1, Drosha, Drp2, Dsc2, Dse, Dsel, Dst, Dstn, Dstyk, Dtd1, Dtd2,
Dtl, Dtx3l, Dus1l, Dus3l, Dusp1, Dusp10, Dusp11, Dusp18, Dusp2, Dusp3, Dusp4, Dusp5, Dusp6, Dusp7, Dusp9, Dut, Dvl2, Dvl3, Dync1h1, Dync1i2, Dync1li2, Dync2h1, Dync2i1, Dynll2, Dynlrb1,
Dynlt2b, Dynlt3, Dyrk1a, Dyrk1b, Dyrk2, Dyrk3, Dzip3, E130308A19Rik, E2f1, E2f2, E2f3, E2f5, E2f6, E2f7, E2f8, Eaf1, Ebf1, Ebf3, Ebp, Ebpl, Ecd, Ece1, Echs1, Eci2, Ecm1,
Ecpas, Ect2, Edem1, Edem2, Edem3, Edil3, Edn1, Ednra, Edrf1, Eea1, Eed, Eef1a1, Eef1akmt1, Eef1akmt2, Eef1akmt4, Eef1b2, Eef1g, Eef2, Eef2k, Eeig1, Eepd1, Efcab14, Efhd2, Efl1, Efr3a,
Eftud2, Egfr, Egln1, Egln3, Egr1, Egr2, Egr3, Ehbp1, Ehbp1l1, Ehmt1, Ei24, Eid1, Eif1, Eif1a, Eif1ax, Eif2a, Eif2ak1, Eif2ak2, Eif2ak3, Eif2b2, Eif2b3, Eif2s1, Eif3a, Eif3b, Eif3c,
Eif3d, Eif3e, Eif3f, Eif3i, Eif3k, Eif3l, Eif4a1, Eif4a2, Eif4b, Eif4e2, Eif4e3, Eif4ebp1, Eif4g1, Eif4g2, Eif4g3, Eif4h, Eif5, Eif5a, Eif5b, Elavl1, Elf1, Elf2, Elf4, Elk3, Elk4,
Ell, Ell2, Elmo1, Elmod2, Elmod3, Eloa, Elovl1, Elovl2, Elovl5, Elovl6, Elp1, Elp5, Emb, Emc1, Emc10, Emc2, Emc3, Emc4, Emg1, Eml4, Emp1, Emsy, Enc1, Endod1, Eng,
Eno2, Eno3, Enox2, Enpp1, Enpp3, Enpp5, Entpd1, Entpd5, Entpd7, Entr1, Eny2, Ep300, Ep400, Epas1, Epb41, Epb41l1, Epb41l2, Epb41l3, Epb41l4b, Epb41l5, Epb42, Epc1, Epc2, Epcip, Epha1,
Ephb3, Ephb4, Ephx1, Ephx2, Epm2a, Epm2aip1, Eppk1, Eprs1, Eps15, Eps15l1, Eps8, Eral1, Erap1, Erbb2, Erbb3, Erbin, Erc1, Ercc6, Ercc6l2, Ereg, Erf, Erg28, Ergic1, Ergic2, Ergic3,
Eri1, Erlin1, Erlin2, Ern1, Ero1a, Erp29, Erp44, Errfi1, Esam, Esd, Esf1, Esr1, Esrp2, Esyt1, Esyt2, Etf1, Etfa, Etfbkmt, Etfdh, Ethe1, Etnk1, Etnk2, Ets1, Ets2, Etv3,
Etv6, Evi2, Evi5, Exoc1, Exoc2, Exoc4, Exoc5, Exoc6, Exoc6b, Exoc8, Exosc10, Exosc4, Exosc5, Ext1, Extl3, Eya3, Eya4, Ezh1, Ezh2, Ezr, F2, F2r, F2rl2, F5, Faah,
Faap24, Fabp1, Fadd, Fads1, Fads3, Faf1, Faf2, Fah, Fahd1, Faim, Fam107b, Fam111a, Fam114a1, Fam117a, Fam117b, Fam120a, Fam133b, Fam135a, Fam13c, Fam149b, Fam161b, Fam162a, Fam168a, Fam168b, Fam193a,
Fam199x, Fam20a, Fam20c, Fam216a, Fam219b, Fam221a, Fam222b, Fam234b, Fam32a, Fam3c, Fam43a, Fam53c, Fam72a, Fam76a, Fam76b, Fam8a1, Fam91a1, Fam98a, Fancb, Fancc, Fancd2, Fanci, Far1, Farp1, Fars2,
Fasl, Fasn, Fastk, Fastkd2, Fat1, Fbln2, Fbln5, Fbn1, Fbp1, Fbrs, Fbrsl1, Fbxl14, Fbxl17, Fbxl18, Fbxl20, Fbxl3, Fbxl4, Fbxl5, Fbxl8, Fbxl9, Fbxo10, Fbxo11, Fbxo21, Fbxo22, Fbxo25,
Fbxo28, Fbxo3, Fbxo30, Fbxo32, Fbxo33, Fbxo34, Fbxo4, Fbxo42, Fbxo45, Fbxo5, Fbxo8, Fbxo9, Fbxw11, Fbxw2, Fbxw7, Fcgrt, Fcho1, Fcho2, Fchsd2, Fech, Fem1a, Fem1b, Fem1c, Fen1, Fer,
Fermt2, Fermt3, Fetub, Fga, Fgf13, Fgf2, Fgfr1, Fgfr1op2, Fgl1, Fgl2, Fh1, Fhip1a, Fhip1b, Fhip2a, Fhip2b, Fhl1, Fhl2, Fhod3, Fibp, Ficd, Fig4, Fign, Filip1l, Fip1l1, Fitm2,
Fiz1, Fkbp14, Fkbp15, Fkbp1a, Fkbp7, Fkbp8, Fkrp, Fktn, Flcn, Flii, Flna, Flnb, Flnc, Flrt2, Flt1, Flt4, Fmnl1, Fmnl3, Fmo3, Fmo5, Fmr1, Fn1, Fnbp1, Fnbp1l, Fnbp4,
Fndc1, Fndc3a, Fndc3b, Fndc5, Fnip1, Fntb, Focad, Fos, Fosb, Fosl1, Fosl2, Foxf2, Foxj2, Foxj3, Foxk1, Foxk2, Foxn2, Foxn3, Foxo1, Foxo3, Foxo4, Foxp1, Foxq1, Fpgs, Fpgt,
Frat2, Frmd4a, Frmd4b, Frmpd1, Frrs1, Frs2, Fry, Fryl, Fsaf1, Fscn1, Fst, Fstl1, Ftcd, Fth1, Fto, Ftsj1, Fubp1, Fubp3, Fuca1, Furin, Fxr1, Fxyd5, Fyb1, Fyco1, Fyn,
Fyttd1, Fzd3, Fzd5, Fzd6, Fzd7, Fzd8, G0s2, G2e3, G3bp1, G3bp2, G6pc1, G6pc3, G6pdx, Gab1, Gabbr1, Gabbr2, Gabpa, Gabpb1, Gabpb2, Gak, Galc, Galnt1, Galnt10, Galnt12, Galnt2,
Galnt3, Galnt7, Galt, Gan, Ganab, Gapvd1, Garem1, Garin3, Garre1, Gars1, Gas1, Gas2l3, Gask1a, Gata3, Gatad2a, Gatad2b, Gatb, Gatd3a, Gatm, Gbe1, Gbf1, Gbp2, Gbp2b, Gbp3, Gbp4,
Gbp5, Gbp7, Gbp8, Gc, Gcc2, Gcfc2, Gcn1, Gcnt2, Gcnt4, Gdf11, Gdi1, Gdi2, Gen1, Get1, Get4, Gfm2, Gfpt1, Gfra1, Gga1, Gga2, Gga3, Ggact, Ggnbp2, Ggta1, Ghitm,
Ghr, Gid4, Gid8, Gigyf1, Gigyf2, Gimap1, Gimap3, Gimap7, Gimap8, Ginm1, Git2, Gjb1, Gjb2, Gjb3, Gk, Glce, Gldc, Glipr1, Glmn, Glod4, Glrx, Gls, Gls2, Glud1, Glyr1,
Gm12185, Gm20390, Gm20547, Gm20604, Gm20716, Gm21985, Gm28035, Gm2a, Gm42878, Gm45713, Gm49336, Gm49339, Gm49394, Gmeb1, Gmeb2, Gmfb, Gmip, Gmnn, Gmpr2, Gmps, Gna12, Gna13, Gnai2, Gnai3, Gnaq,
Gnas, Gnb1, Gnb4, Gnb5, Gne, Gng12, Gnl1, Gnl3l, Gnpat, Gnpda1, Gnpda2, Gnpnat1, Gnptab, Gns, Golga1, Golga2, Golga3, Golga4, Golgb1, Golim4, Golm1, Golm2, Golph3, Golt1b, Gopc,
Gorasp2, Gosr1, Gosr2, Got1, Got2, Gpalpp1, Gpam, Gpatch2, Gpatch2l, Gpatch8, Gpbp1, Gpc1, Gpcpd1, Gpd1l, Gpd2, Gphr, Gpi1, Gpkow, Gpm6b, Gpn3, Gpr107, Gpr132, Gpr137b, Gpr146, Gpr160,
Gpr161, Gpr171, Gpr174, Gpr18, Gpr34, Gpr63, Gpr68, Gprc5b, Gprin3, Gpsm2, Gpt, Gpt2, Gramd1a, Gramd1b, Gramd1c, Gramd2b, Gramd4, Grap2, Grb2, Grcc10, Grhpr, Gripap1, Grk2, Grk5, Grn,
Grpel1, Grsf1, Grtp1, Gse1, Gsk3a, Gsk3b, Gskip, Gsn, Gspt1, Gss, Gsta3, Gstcd, Gstk1, Gstm3, Gstm6, Gstm7, Gstp2, Gstt2, Gtf2a1, Gtf2b, Gtf2e1, Gtf2e2, Gtf2f1, Gtf2h1, Gtf2h2,
Gtf2h4, Gtf2h5, Gtf2i, Gtf3a, Gtf3c1, Gtf3c2, Gtf3c3, Gtf3c4, Gtpbp2, Gucd1, Gucy1a1, Guf1, Gulo, Gulp1, Gxylt1, Gxylt2, Gyg1, Gys1, Gys2, Gzf1, Gzma, Gzmb, H13, H1f0, H1f2,
H1f3, H2-K1, H2-Q7, H2ac11, H2bc8, H3c11, H3c6, H3c8, H3f3a, H3f3b, H4c1, H6pd, Habp4, Hacd3, Hacl1, Hadh, Hadha, Hadhb, Hagh, Hal, Hao1, Hapstr1, Harbi1, Hars2, Has2,
Haspin, Hat1, Haus1, Haus3, Haus6, Haus8, Hbegf, Hbp1, Hbs1l, Hccs, Hcfc1, Hcfc2, Hcls1, Hdac2, Hdac3, Hdac4, Hdac6, Hdac7, Hdlbp, Heatr1, Heatr3, Heatr5a, Heatr5b, Heca, Hectd1,
Hectd2, Heg1, Helb, Hells, Helz, Helz2, Hemk1, Herc1, Herc2, Herc3, Herc4, Herpud1, Herpud2, Hes1, Hexa, Hexim1, Hgd, Hgf, Hgsnat, Hhex, Hibch, Hif1an, Higd1a, Hinfp, Hint1,
Hint2, Hip1, Hip1r, Hipk1, Hipk2, Hipk3, Hira, Hivep2, Hivep3, Hjurp, Hjv, Hk1, Hlf, Hltf, Hmbox1, Hmg20a, Hmga2, Hmgb2, Hmgcl, Hmgcr, Hmgcs1, Hmgcs2, Hmgn1, Hmgxb4, Hmmr,
Hmox1, Hmox2, Hnrnpa0, Hnrnpa2b1, Hnrnpab, Hnrnpc, Hnrnpd, Hnrnpdl, Hnrnph1, Hnrnpk, Hnrnpl, Hnrnpr, Hnrnpu, Hnrnpul1, Hnrnpul2, Homer1, Hook1, Hook3, Hoxa7, Hoxa9, Hoxc11, Hp, Hp1bp3, Hpd, Hpf1,
Hprt1, Hps1, Hps3, Hps5, Hpse, Hpx, Hr, Hs1bp3, Hs2st1, Hs3st3b1, Hs6st1, Hsd11b1, Hsd17b10, Hsd17b11, Hsd17b12, Hsd17b4, Hsd17b7, Hsd3b3, Hsd3b7, Hsdl2, Hsf2, Hsp90ab1, Hsp90b1, Hspa2, Hspa4,
Hspa4l, Hspa5, Hspa9, Hspb2, Hspb6, Hspb7, Hspb8, Hspg2, Htatip2, Htatsf1, Htra1, Htt, Huwe1, Hycc1, Hycc2, Hyou1, Iars1, Iars2, Ibtk, Ice1, Ice2, Icmt, Icos, Id2, Id3,
Ide, Idh2, Idh3b, Idh3g, Idi1, Ids, Ier3, Ier5, Iffo2, Ifi27, Ifi35, Ifi47, Ifih1, Ifitm3, Ifnar1, Ifnar2, Ifngr1, Ifngr2, Ifrd1, Ifrd2, Ift140, Ift20, Ift25, Ift46, Ift57,
Ift70b, Ift81, Igdcc4, Igf1, Igf1r, Igf2bp3, Igf2r, Igfbp1, Igfbp4, Igfbp7, Igip, Igsf23, Igsf3, Igtp, Ik, Ikbip, Ikbkb, Ikbke, Ikzf1, Ikzf2, Ikzf3, Ikzf4, Il10, Il10rb, Il12a,
Il12rb2, Il13, Il13ra1, Il15ra, Il17ra, Il17rd, Il1r1, Il1rap, Il1rn, Il21, Il21r, Il2ra, Il2rb, Il2rg, Il4ra, Il6ra, Il6st, Il7r, Ilf3, Ilk, Ilrun, Immt, Imp3, Impa2, Impact,
Impdh1, Inafm2, Inca1, Inf2, Ing2, Inhba, Inip, Ino80d, Inpp1, Inpp4a, Inpp4b, Inpp5a, Inpp5b, Inpp5d, Inpp5k, Inppl1, Insig1, Insig2, Insr, Ints10, Ints12, Ints13, Ints2, Ints3, Ints4,
Ints6, Ints6l, Ints7, Ints8, Invs, Ip6k1, Ip6k2, Ipcef1, Ipo11, Ipo13, Ipo4, Ipo5, Ipo7, Ipo8, Ipo9, Ipp, Ippk, Iqcb1, Iqgap1, Iqgap2, Iqsec1, Irag2, Irak1, Irak2, Irak4,
Ireb2, Irf1, Irf2, Irf2bp2, Irf2bpl, Irf4, Irf9, Irgm1, Irgm2, Irs1, Irs2, Isg20l2, Islr, Isoc1, Ist1, Isy1, Isyna1, Itch, Itfg1, Itga4, Itga5, Itga6, Itga7, Itgal, Itgav,
Itgb1, Itgb2, Itgb3, Itgb6, Itgb8, Itih1, Itih3, Itih4, Itk, Itm2a, Itm2b, Itm2c, Itpk1, Itpkb, Itpr1, Itpr2, Itpr3, Itprid2, Itpripl2, Itsn2, Ivd, Ivns1abp, Iws1, Izumo1r, Jade1,
Jade2, Jade3, Jag1, Jak1, Jak2, Jakmip1, Jam2, Jarid2, Jazf1, Jcad, Jchain, Jdp2, Jmjd1c, Jmy, Josd1, Jph1, Jph2, Jpt1, Jrkl, Jun, Junb, Jup, Kansl1, Kansl1l, Kantr,
Kars1, Kat14, Kat2b, Kat5, Kat6a, Kat6b, Kat7, Katnal1, Katnbl1, Katnip, Kbtbd11, Kbtbd2, Kbtbd4, Kbtbd7, Kbtbd8, Kcmf1, Kcnip2, Kcnj2, Kcnn3, Kcnn4, Kcnq5, Kctd10, Kctd11, Kctd12, Kctd12b,
Kctd18, Kctd20, Kctd5, Kctd9, Kdelr1, Kdelr2, Kdelr3, Kdm1a, Kdm1b, Kdm2a, Kdm3a, Kdm3b, Kdm4b, Kdm4c, Kdm5a, Kdm5b, Kdm5c, Kdm6a, Kdm6b, Kdm7a, Kdm8, Kdsr, Khdc4, Khdrbs1, Khsrp,
Kidins220, Kif11, Kif15, Kif16b, Kif1b, Kif1c, Kif21a, Kif21b, Kif22, Kif23, Kif26b, Kif27, Kif2a, Kif3a, Kif3b, Kif4, Kif5b, Kifap3, Kifbp, Kirrel1, Kit, Kitl, Klb, Klc1, Klf10,
Klf11, Klf12, Klf13, Klf15, Klf2, Klf3, Klf4, Klf5, Klf6, Klf7, Klf9, Klhdc10, Klhdc3, Klhl12, Klhl15, Klhl18, Klhl2, Klhl20, Klhl21, Klhl22, Klhl24, Klhl28, Klhl3, Klhl30, Klhl31,
Klhl41, Klhl42, Klhl5, Klhl6, Klhl7, Klhl8, Klhl9, Klk10, Kmo, Kmt2a, Kmt2b, Kmt2c, Kmt2d, Kmt2e, Kmt5a, Kmt5b, Kmt5c, Kng1, Kng2, Knl1, Knstrn, Kntc1, Kpna1, Kpna2, Kpna3,
Kpna4, Kpnb1, Kras, Kremen1, Kri1, Krit1, Krt17, Ksr1, Kti12, Ktn1, Kyat1, Kyat3, Kynu, L2hgdh, L3mbtl3, Lactb2, Lage3, Lama5, Lamb1, Lamc1, Lamp1, Lamp2, Lamtor1, Lancl1, Lancl2,
Lancl3, Lap3, Laptm4b, Laptm5, Larp1, Larp1b, Larp4, Larp4b, Las1l, Lat, Lats1, Lats2, Lbh, Lbr, Lca5, Lck, Lclat1, Lcmt1, Lcmt2, Lcn2, Lcor, Lcorl, Lcp1, Lcp2, Ldah,
Ldb1, Ldha, Ldlr, Ldlrap1, Lef1, Lefty1, Lemd3, Leng1, Leng8, Leo1, Leprot, Leprotl1, Letm1, Letmd1, Lfng, Lgals7, Lgals8, Lgals9, Lgr4, Lhfp, Lhfpl2, Lif, Lifr, Lig1, Lig3,
Lima1, Limd1, Limd2, Limk1, Limk2, Lims1, Lims2, Lin52, Lin54, Lin7c, Lins1, Lipa, Lipt1, Litaf, Lix1l, Llgl1, Llgl2, Lman1, Lman2, Lmbr1l, Lmbrd1, Lmbrd2, Lmf2, Lmln, Lmnb1,
Lmod2, Lmod3, Lmtk2, Lnpep, Lnpk, Lnx2, Lonp2, Lonrf1, Lonrf3, Lox, Lpar4, Lpar6, Lpcat1, Lpcat3, Lpgat1, Lpin1, Lpin2, Lpl, Lpp, Lpxn, Lratd2, Lrba, Lrch1, Lrch2, Lrch3,
Lrch4, Lrfn4, Lrif1, Lrig1, Lrig2, Lrig3, Lrp1, Lrp10, Lrp11, Lrp12, Lrp4, Lrp5, Lrp6, Lrp8, Lrpap1, Lrpprc, Lrrc1, Lrrc17, Lrrc32, Lrrc40, Lrrc41, Lrrc42, Lrrc47, Lrrc58, Lrrc59,
Lrrc8a, Lrrc8b, Lrrc8c, Lrrc8d, Lrrcc1, Lrrfip1, Lsg1, Lsm11, Lsm14a, Lsm14b, Lsm3, Lss, Lta4h, Ltap1, Ltbp1, Ltbp3, Ltn1, Luc7l2, Luc7l3, Lurap1l, Luzp1, Ly6a, Ly6e, Ly75, Lypd6,
Lyset, Lyst, M6pr, Macf1, Macir, Maco1, Macroh2a1, Mad2l1, Maea, Maf, Maf1, Mafa, Mafg, Magi3, Magoh, Magt1, Maip1, Mak16, Mal2, Malt1, Maml1, Maml2, Maml3, Man1a, Man1a2,
Man2a1, Manea, Maoa, Maob, Map2k1, Map2k2, Map2k3, Map2k4, Map2k7, Map3k1, Map3k11, Map3k12, Map3k14, Map3k2, Map3k20, Map3k3, Map3k4, Map3k5, Map3k7, Map3k8, Map4, Map4k1, Map4k2, Map4k3, Map4k4,
Map4k5, Map7, Map9, Mapk1, Mapk14, Mapk1ip1l, Mapk6, Mapk8, Mapk8ip3, Mapk9, Mapkap1, Mapkapk2, Mapkapk5, Mapre1, Mapre2, Mapre3, Marc2, Marchf2, Marchf5, Marchf6, Marchf7, Marchf8, Marcks, Marf1, Mark2,
Mark3, Mark4, Mars1, Mars2, Masp2, Mast2, Mast3, Mast4, Mastl, Mat1a, Mat2a, Mat2b, Matn2, Matr3, Mau2, Mavs, Max, Maz, Mbd1, Mbd2, Mbd4, Mbd5, Mbd6, Mbip, Mbnl1,
Mbnl2, Mbnl3, Mbtd1, Mbtps1, Mbtps2, Mcc, Mccc1, Mcfd2, Mcl1, Mcm2, Mcm3, Mcm3ap, Mcm4, Mcm5, Mcm7, Mcmbp, Mctp2, Mcub, Mdfic, Mdh1, Mdh2, Mdm2, Mdm4, Mdn1, Me1,
Me2, Meaf6, Mecp2, Med1, Med12, Med12l, Med13, Med13l, Med14, Med15, Med16, Med18, Med19, Med20, Med21, Med23, Med24, Med26, Med28, Med6, Med7, Medag, Mef2a, Mef2c, Mef2d,
Megf10, Megf8, Melk, Men1, Mesd, Mest, Met, Metap1, Metap2, Metrnl, Mettl15, Mettl21a, Mettl25b, Mettl26, Mettl3, Mettl8, Mex3b, Mex3c, Mex3d, Mfap3, Mfap3l, Mfhas1, Mfn2, Mfsd1, Mfsd11,
Mfsd6, Mga, Mgarp, Mgat1, Mgat2, Mgat3, Mgat4a, Mgat5, Mgll, Mgst1, Mgst3, Mia2, Mib1, Mical1, Mical2, Mical3, Micall1, Micu1, Micu2, Micu3, Mid1ip1, Mideas, Midn, Mief1, Mief2,
Mien1, Mier1, Mier2, Mier3, Miga1, Miga2, Mindy1, Mindy2, Mindy3, Mink1, Mios, Mis18a, Mis18bp1, Miso1, Mitf, Mki67, Mkln1, Mknk1, Mknk2, Mkrn1, Mkrn2, Mlec, Mlh1, Mlh3, Mlkl,
Mllt10, Mllt11, Mllt3, Mllt6, Mlxip, Mlxipl, Mmaa, Mmachc, Mmadhc, Mmd, Mmgt1, Mmp14, Mmp15, Mmp19, Mmp2, Mms19, Mms22l, Mn1, Mnat1, Mns1, Mnt, Moap1, Mob1a, Mob1b, Mob3a,
Mob3b, Mob3c, Mon2, Morc2a, Morc3, Morf4l2, Mosmo, Mospd2, Mov10, Mpdu1, Mpeg1, Mphosph8, Mphosph9, Mpp1, Mpp7, Mprip, Mpst, Mpv17, Mpzl2, Mrc1, Mre11a, Mroh1, Mrpl1, Mrpl10, Mrpl13
